Pathway: protein lipoylation via endogenous pathway
Organism: Cupriavidus necator (strain ATCC 17699 / DSM 428 / KCTC 22496 / NCIMB 10442 / H16 / Stanier 337) (Ralstonia eutropha)

Class: Protein modification

Sub-pathway: protein N(6)-(lipoyl)lysine from octanoyl-[acyl-carrier-protein]
Step 1 of 2: Octanoyltransferase, gene lipB (H16_A0122), UniProt Q0KFE7, EC 2.3.1.181
  octanoyl-[ACP] + L-lysyl-[protein] = N(6)-octanoyl-L-lysyl-[protein] + holo-[ACP] + H(+) [RHEA:17665]
  Location: Cytoplasm
  Evidence for the pathway: by sequence model
Step 2 of 2: Lipoyl synthase, gene lipA (H16_A0123), UniProt Q0KFE6, EC 2.8.1.8
  [[Fe-S] cluster scaffold protein carrying a second [4Fe-4S](2+) cluster] + N(6)-octanoyl-L-lysyl-[protein] + 2 oxidized [2Fe-2S]-[ferredoxin] + 2 S-adenosyl-L-methionine + 4 H(+) = [[Fe-S] cluster scaffold protein] + N(6)-[(R)-dihydrolipoyl]-L-lysyl-[protein] + 4 Fe(3+) + 2 hydrogen sulfide + 2 5'-deoxyadenosine + 2 L-methionine + 2 reduced [2Fe-2S]-[ferredoxin] [RHEA:16585]
  Cofactors: [4Fe-4S] cluster
  Location: Cytoplasm
  Evidence for the pathway: by sequence model
